Ceramide phosphoinositol (t18:0)
================================

SwissLipids class SLM:000000325.
Synonyms: Ceramide phosphoinositol (t18:0)
Parent class: Ceramide phosphoinositol
Formula: C25H48NO12PR
SMILES: CCCCCCCCCCCCCCC(O)[C@@H](O)[C@H](COP([O-])(=O)O[C@H]1[C@H](O)[C@@H](O)[C@H](O)[C@@H](O)[C@H]1O)NC([*])=O
ChEBI: CHEBI:64940
Lipid structures in the class: 21
PMIDs: 11006294

1 H2O + 1 Ceramide phosphoinositol (t18:0) => 1 Ceramide (t18:0) + 1 H+ + 1 D-myo-inositol 1-phosphate (RHEA:55689), catalysed by ISC1 (Saccharomyces cerevisiae S288c)
Proteins acting on it or on its members in Saccharomyces cerevisiae (strain ATCC 204508 / S288c) (Baker's yeast): ISC1 (Inositol phosphosphingolipids phospholipase C)